EC 2.5.1.101: N,N'-diacetyllegionaminate synthase (BRENDA)
Reaction: 2,4-diacetamido-2,4,6-trideoxy-alpha-D-mannopyranose + phosphoenolpyruvate + H2O = N,N'-diacetyllegionaminate + phosphate
Class: Transferases > Transferring alkyl or aryl groups, other than methyl groups > Transferring alkyl or aryl groups, other than methyl groups (only sub-subclass identified to date)
Synonyms: legI, N,N'-diacetyllegionaminic acid synthase, NeuB, NeuB homologue, nonulosonic acid synthase
MetaCyc pathways: CMP-legionaminate biosynthesis I; CMP-legionaminate biosynthesis II

Glaze, P.A.; Watson, D.C.; Young, N.M.; Tanner, M.E. Biosynthesis of CMP-N,N-diacetyllegionaminic acid from UDP-N,N-diacetylbacillosamine in Legionella pneumophila (2008), Biochemistry, 47, 3272-3282.
Organisms: Legionella pneumophila, Legionella pneumophila ATCC 33152D
Protein: subsp. pneumophila, gene lpg0752 or neuB homologue, clustered with the neuC and neuA homologues [Legionella pneumophila, Legionella pneumophila ATCC 33152D]
Reaction and mechanism: 2,4-diacetamido-2,4,6-trideoxy-alpha-D-mannopyranose + phosphoenolpyruvate + H2O = N,N'-diacetyllegionaminate + phosphate (C-O bond cleavage process reaction via a oxocarbenium ion intermediate generated by an initial attack of C-3 of phosphoenolpyruvate on the aldehyde of 2,4-diacetamido-2,4,6-trideoxymannose. This attack is facilitated by the divalent cation that serves as an electrophilic catalyst and polarizes the carbonyl of the aldehyde. Water then adds to the oxocarbenium ion intermediate to give a tetrahedral intermediate that subsequently collapses to generate phosphate and the product 2-oxo acid, overview) [Legionella pneumophila]
Natural substrates and products: 2,4-diacetamido-2,4,6-trideoxy-alpha-D-mannopyranose + phosphoenolpyruvate + H2O -> N,N'-diacetyllegionaminate + phosphate [Legionella pneumophila, Legionella pneumophila ATCC 33152D]; the enzyme condenses 2,4-diacetamido-2,4,6-trideoxymannose with phosphoenolpyruvate, the reaction proceeded via a C-O bond cleavage process [Legionella pneumophila, Legionella pneumophila ATCC 33152D]
Substrates and products: 2,4-diacetamido-2,4,6-trideoxy-alpha-D-mannopyranose + phosphoenolpyruvate + H2O -> N,N'-diacetyllegionaminate + phosphate (product: NMR spectroscopic product identification) [Legionella pneumophila, Legionella pneumophila ATCC 33152D]; the enzyme does not show measurable activity with ManNAc [Legionella pneumophila, Legionella pneumophila ATCC 33152D]
Metals and ions: the synthase activity is dependent on the presence of a divalent metal ion [Legionella pneumophila]
Function: evolution (the gene encoding the enzyme shows homology to known sialic acid biosynthetic gene neuB) [Legionella pneumophila]; metabolism (the three enzymes, UDP-N,N'-diacetylbacillosamine 2-epimerase, N,N'-diacetyllegionaminic acid synthase, and CMP-N,N'-diacetyllegionaminic acid synthetase, constitute a pathway that converts a UDP-linked bacillosamine derivative into a CMP-linked legionaminic acid derivative, the activated form of legionaminic acid used in lipopolysaccharide biosynthesis, overview) [Legionella pneumophila]
pH optimum: 7.4 (assay at) [Legionella pneumophila]
Temperature optimum: 25 °C (assay at) [Legionella pneumophila]
Cloning: gene lpg0752 or neuB, DNA and amino acid sequence determination and analysis, overexpression of the inactive C- and N-terminally His-tagged enzyme in Escherichia coli strain BL21(DE3), functional expression as MalE-NeuB fusion protein [Legionella pneumophila]
Purification: recombinant C- and N-terminally and inactive His-tagged enzyme from Escherichia coli strain BL21(DE3) by metal chelating chromatography, recombinant active MalE-NeuB fusion protein by amylose affinity chromatography to high yields, the MalE protein is removed by thrombin treatment [Legionella pneumophila]
Names used: N,N'-diacetyllegionaminic acid synthase [Legionella pneumophila]; NeuB [Legionella pneumophila]; NeuB homologue [Legionella pneumophila]

Knirel, Y.; Senchenkova, S.; Kocharova, N.; Shashkov, A.; Helbig, J.; Zaehringer, U. Identification of a homopolymer of 5-acetamidino-7-acetamido-3,5,7,9-tetradeoxy-D-glycero-D-talo-nonulosonic acid in the lipopolysaccharides of Legionella pneumophila non-1 serogroups (2001), Biochemistry, 66, 1035-1041.
Organisms: Legionella pneumophila
Protein: serogroups 2-14, and strains Lansing 3 and 16453-92 from another serogroup, gene lpg 0752 or neuB homologue
Natural substrates and products: 2,4-diacetamido-2,4,6-trideoxy-alpha-D-mannopyranose + phosphoenolpyruvate + H2O -> N,N'-diacetyllegionaminate + phosphate
Substrates and products: 2,4-diacetamido-2,4,6-trideoxy-alpha-D-mannopyranose + phosphoenolpyruvate + H2O -> N,N'-diacetyllegionaminate + phosphate (product: i.e. Leg5Ac7Ac)
Function: metabolism (the enzyme is involved in the the Leg pathway, which is essential for the biosynthesis of CMP-N,N'-diacetyllegionaminate, that acts as a donor substrate with a selection of bacterial and mammalian sialyltransferases); NeuB can be substituted by NanA from Escherichia coli, a sialic acid aldolase that catalyzes the condensation of 2,4-diacetamido-2,4,6-trideoxy-alpha-D-mannopyranose with pyruvate resulting in N,N'-diacetyllegionaminate formation, ability of sialyltransferases to utilize the CMP-N,N'-diacetyllegionaminate donor, overview
pH optimum: 7.5 (assay at)
Temperature optimum: 37 °C (assay at)
Cloning: gene lpg 0752, cloning and expression of NeuB results in insoluble protein which possesses very low levels of N,N'-diacetyllegionaminate synthase activity
Names used: NeuB; nonulosonic acid synthase

Schoenhofen, I.; Vinogradov, E.; Whitfield, D.; Brisson, J.; Logan, S. The CMP-legionaminic acid pathway in Campylobacter: Biosynthesis involving novel GDP-linked precursors (2009), Glycobiology, 19, 715-725.
Organisms: Campylobacter jejuni, Campylobacter jejuni 11168
Protein: gene legI or Cj1327 [Campylobacter jejuni, Campylobacter jejuni 11168]
Natural substrates and products: 2,4-diacetamido-2,4,6-trideoxy-alpha-D-mannopyranose + phosphoenolpyruvate + H2O -> N,N'-diacetyllegionaminate + phosphate [Campylobacter jejuni, Campylobacter jejuni 11168]
Function: metabolism (the enzyme is part of the biosynthesis of legionaminic acid and its CMP-activated form, metabolite determination and identification by NMR spectroscoopy for pathway construction and analysis, overview) [Campylobacter jejuni]
pH optimum: 7.3 (assay at) [Campylobacter jejuni]
Temperature optimum: 25 °C (assay at) [Campylobacter jejuni]
Cloning: gene legI or Cj1327, DNA and ammino acid sequence determination and analysis, expression as N-terminally His6-tagged enzyme [Campylobacter jejuni]
Purification: recombinant N-terminally His6-tagged enzyme by nickel affinity chromatography [Campylobacter jejuni]
Names used: legI [Campylobacter jejuni]